Cip2a (MGI:MGI:2146335)
Organism: Mus musculus
Type: Gene Ontology causal activity model

Annotated activities:
- Cip2a acts causally upstream of or within positive regulation of neural precursor cell proliferation [mutant phenotype: PMID 20447748]
- Cip2a acts causally upstream of or within spermatogenesis (occurs in testis) [mutant phenotype: PMID 22461891]